Reaction: D-glucose 6-phosphate (MNXM1364111) + hydroquinone (MNXM376) = arbutin 6-phosphate (MNXM2806) + H2O (WATER)
Mass and charge balanced.

The same reaction in each source database:
- BiGG: D-Glucose 6-phosphate + Hydroquinone = Arbutin 6-phosphate + H2O H2O
- ModelSEED: H2O + Arbutin-6P = D-glucose-6-phosphate + Quinol
- VMH: Water + Arbutin 6-phosphate => D-Glucose 6-phosphate + Hydroquinone

Names: Arbutin 6-phosphate glucohydrolase; AB6PGH; 6-phospho-beta-glucosidase
EC numbers: 3.2.1.86 (6-phospho-beta-glucosidase)
Source identifiers: BiGG AB6PGH, ModelSEED rxn08025, VMH AB6PGH
MetaNetX MNXR190490
